vanillate/3-O-methylgallate O-demethylase
Rhea reaction RHEA:52280

Enzyme classification: EC 2.1.1.341, vanillate/3-O-methylgallate O-demethylase
Equation: 3-O-methylgallate + (6S)-5,6,7,8-tetrahydrofolate = 3,4,5-trihydroxybenzoate + (6S)-5-methyl-5,6,7,8-tetrahydrofolate
Left side:
- 3-O-methylgallate: CHEBI:19950; formula C8H7O5, charge -1; SMILES COc1cc(C(=O)[O-])cc(O)c1O
- (6S)-5,6,7,8-tetrahydrofolate [(6S)-5,6,7,8-tetrahydrofolate(2−)]: CHEBI:57453; formula C19H21N7O6, charge -2; SMILES Nc1nc2c(c(=O)[nH]1)N[C@@H](CNc1ccc(C(=O)N[C@@H](CCC(=O)[O-])C(=O)[O-])cc1)CN2
Right side:
- 3,4,5-trihydroxybenzoate [gallate]: CHEBI:16918; formula C7H5O5, charge -1; SMILES O=C([O-])c1cc(O)c(O)c(O)c1
- (6S)-5-methyl-5,6,7,8-tetrahydrofolate [(6S)-5-methyltetrahydrofolate(2−)]: CHEBI:18608; formula C20H23N7O6, charge -2; SMILES CN1c2c(nc(N)[nH]c2=O)NC[C@@H]1CNc1ccc(C(=O)N[C@@H](CCC(=O)[O-])C(=O)[O-])cc1
Reaction SMILES (left to right): COC1=C(O)C(O)=CC(C(=O)[O-])=C1.NC1=NC2=C(N[C@@H](CNC3=CC=C(C(=O)N[C@@H](CCC(=O)[O-])C(=O)[O-])C=C3)CN2)C(=O)N1>>O=C([O-])C1=CC(O)=C(O)C(O)=C1.CN1C2=C(N=C(N)NC2=O)NC[C@@H]1CNC1=CC=C(C(=O)N[C@@H](CCC(=O)[O-])C(=O)[O-])C=C1
Status: approved, chemically balanced.
Cross-references: MetaCyc RXN-10892; KEGG R09271

Enzymes curated in Swiss-Prot (1 proteins, 1 organisms):
- Sphingobium sp. (strain NBRC 103272 / SYK-6): ligM, Vanillate/3-O-methylgallate O-demethylase (G2IQS7; physiological direction left-to-right; experimental; PMID:15743951)

Literature: PMID:15743951, PMID:28429420, PMID:28373573
